MNXR196543: reaction in the MetaNetX namespace

Reaction: 5-chlorocarbonyl-4-hydroxy-penta-2,4-dienate + H2O = maleylacetate + H(+) + chloride
Mass and charge balanced.
Compounds:
- 5-chlorocarbonyl-4-hydroxy-penta-2,4-dienate (MNXM1363475; metacycM:CPD-10821), C6H3ClO4, charge -2, SMILES O=C([O-])/C=C\C([O-])=C/C(=O)Cl
- H2O (WATER; mnx:WATER), H2O, charge 0, SMILES [H]O[H]
- maleylacetate (MNXM1363849; chebi:16468), C6H4O5, charge -2, SMILES O=C([O-])/C=C\C(=O)CC(=O)[O-]
- H(+) (MNXM1; mnx:PROTON), H, charge 1, SMILES [H+]
- chloride (MNXM735978; chebi:17996), Cl, charge -1, SMILES [Cl-]

The same reaction in each source database:
- MetaCyc RXN-10077: 5-chlorocarbonyl-4-hydroxy-penta-2,4-dienate + H2O => H+ + 2-maleylacetate + chloride
